Aromatic Acid Breakdown in Escherichia coli str. K-12 substr. W3110
Subsystem of iEC1372_W3110, a genome-scale metabolic model of Escherichia coli str. K-12 substr. W3110. It holds 10 reactions and 12 genes.
The model file names no subsystems; reactions are grouped by the subsystem or pathway that their identifiers have in BiGG, VMH, KEGG or MetaCyc, so a group may be only a fragment of its pathway.

1. Phenylacetyl CoA oxygenase/reductase (3PHACOAOR)
   Hydrogen + O2 + Phenylacetyl-CoA → 2 3 Dihydroxy 2 3 dihydrophenylacetyl CoA  (cytosol)
   Genes: (paaA [Y7U_RS07300] and paaB [Y7U_RS07305] and Y7U_RS07310 and Y7U_RS07315 and Y7U_RS07320) or (paaA [Y7U_RS07300] and paaB [Y7U_RS07305] and Y7U_RS07310 and Y7U_RS07315)

2. 3 Nitrotyramine oxygen oxidoreductase deaminating  flavin containing   periplasm (3NTYROXDApp)
   3 Nitrotyramine + H2O + O2 → 4 Hydroxy 3 Nitro Phenylacetaldehyde + Hydrogen peroxide + Ammonium  (periplasm)
   Genes: tynA [Y7U_RS07290]

3. Aldehyde dehydrogenase  4 hydroxy 3 nitrophenylacetaldehyde  NAD (4H3NALDD)
   4 Hydroxy 3 Nitro Phenylacetaldehyde + H2O + Nicotinamide adenine dinucleotide → 4 Hydroxy 3 Nitro Phenylacetic acid + 2 H+ + Nicotinamide adenine dinucleotide - reduced  (cytosol)
   Genes: Y7U_RS07285

4. Phenylacetyl CoA thioesterase (2PHACTE)
   2 Hydroxyphenylacetyl CoA + H2O → 2-Hydroxyphenylacetate + Coenzyme A  (cytosol)
   Genes: Y7U_RS07340

5. Phenylacetyl CoA thioesterase (3PHACTE), EC 3.1.2.23, 3.1.2.20
   3 Hydroxyphenylacetyl CoA + H2O → 3 Hydroxyphenylacetic acid + Coenzyme A  (cytosol)
   Genes: Y7U_RS07340

6. Phenylacetyl CoA thioesterase (34PHACTE)
   3 4 Dihydroxyphenylacetyl CoA + H2O → 3,4-Dihydroxyphenylacetaldehyde + Coenzyme A  (cytosol)
   Genes: Y7U_RS07340

7. Aldehyde dehydrogenase  3 4 dihydroxyphenylacetaldehyde  NAD (34DHALDD), EC 1.2.1.5, 1.2.1.29, 1.2.1.3
   3,4-Dihydroxyphenylacetaldehyde + H2O + Nicotinamide adenine dinucleotide → 3-4-Dihydroxyphenylacetate + 2 H+ + Nicotinamide adenine dinucleotide - reduced  (cytosol)
   Genes: Y7U_RS07285

8. Phenylacetyl CoA thioesterase (35PHACTE)
   3 5 Dihydroxyphenylacetyl CoA + H2O → 3 5 Dihydroxyphenylacetic acid + Coenzyme A  (cytosol)
   Genes: Y7U_RS07340

9. Phenylacetyl CoA thioesterase (PHACTE), EC 3.1.2.23, 3.1.2.-, 3.1.2.20
   H2O + Phenylacetyl-CoA → Coenzyme A + Phenylacetic acid  (cytosol)
   Genes: Y7U_RS07340

10. Phenylacetic acid transport via outer membrane porin (PACt1)
   Phenylacetic acid [extracellular space] ⇌ Phenylacetic acid [periplasm]
   Genes: Y7U_RS01230 or Y7U_RS04825 or Y7U_RS07240 or Y7U_RS11575

Genes: paaA, paaB, Y7U_RS07310, Y7U_RS07315, Y7U_RS07320, tynA, Y7U_RS07285, Y7U_RS07340, Y7U_RS01230, Y7U_RS04825, Y7U_RS07240, Y7U_RS11575